An enzyme

## Reaction
  Hydrolysis of soluble and insoluble elastin [1]. Specific cleavages are also produced at -Ala14!Leu- and -Tyr16!Leu- in the B chain of insulin [2]

Name of this enzyme: macrophage elastase
EC 3.4.24.65
Class: Hydrolases > Acting on peptide bonds (peptidases) > Metalloendopeptidases
Also called: metalloelastase; human macrophage metalloelastase (HME)

## Comment
  This enzyme is synthesized as a proenzyme of 53 kDa that is converted to an active form of 22 kDa. cDNA sequences have been obtained for the mouse [3] and human [4] enzymes. In peptidase family M10 (interstitial collagenase family)

## Orthologs
  matrix metalloproteinase-12 (macrophage elastase) (MMP12, K01413): human MMP12

## History
  EC 3.4.24.65 created 1995

## References
  Banda MJ and Werb Z. Mouse macrophage elastase. Purification and characterization as a metalloproteinase. Biochem J 193:589-605 (1981) PMID:7030312
  Kettner C et al. The specificity of macrophage elastase on the insulin B-chain. Biochem J 195:369-72 (1981) PMID:7032505
  Shapiro SD et al. Molecular cloning, chromosomal localization, and bacterial expression of a murine macrophage metalloelastase. J Biol Chem 267:4664-71 (1992) PMID:1537850
  Shapiro SD et al. Cloning and characterization of a unique elastolytic metalloproteinase produced by human alveolar macrophages. J Biol Chem 268:23824-9 (1993) PMID:8226919
